Acetyl-CoA biosynthesis in Trichlorobacter lovleyi (strain ATCC BAA-1151 / DSM 17278 / SZ) (Geobacter lovleyi)

Class: Metabolic intermediate biosynthesis

Sub-pathway: acetyl-CoA from acetate
Step 1 of 2: Acetate kinase, gene ackA (Glov_1754), UniProt B3EB76, EC 2.7.2.1
  acetate + ATP = acetyl phosphate + ADP [RHEA:11352]
  Cofactors: Mg(2+), Mn(2+)
  Location: Cytoplasm
  Evidence for the pathway: by sequence model
